Pathway: UMP biosynthesis via de novo pathway
Organism: Burkholderia ambifaria (strain ATCC BAA-244 / DSM 16087 / CCUG 44356 / LMG 19182 / AMMD) (Burkholderia cepacia (strain AMMD))

Class: Pyrimidine metabolism

Sub-pathway: (S)-dihydroorotate from bicarbonate
Step 2 of 3: Aspartate carbamoyltransferase catalytic subunit, gene pyrB (Bamb_0740), UniProt Q0BHS4, EC 2.1.3.2
  carbamoyl phosphate + L-aspartate = N-carbamoyl-L-aspartate + phosphate + H(+) [RHEA:20013]
  Function: Catalyzes the condensation of carbamoyl phosphate and aspartate to form carbamoyl aspartate and inorganic phosphate, the committed step in the de novo pyrimidine nucleotide biosynthesis pathway.
  Evidence for the pathway: by sequence model

Sub-pathway: orotate from (S)-dihydroorotate (quinone route)
Step 1 of 1: Dihydroorotate dehydrogenase (quinone), gene pyrD (Bamb_1455), UniProt Q0BFR0, EC 1.3.5.2
  (S)-dihydroorotate + a quinone = orotate + a quinol [RHEA:30187]
  Cofactors: FMN
  Location: Cell membrane; Peripheral membrane protein
  Function: Catalyzes the conversion of dihydroorotate to orotate with quinone as electron acceptor.
  Evidence for the pathway: by sequence model
